ABL1-CFL1 complex
Homo sapiens, CORUM

ABL1 and Cofilin1 promote T-cell acute lymphoblastic leukemia cell migration. Cofilin1, an ubiquitous actin-binding protein, binds the SH3 domain of ABL1 directly, however, ABL1 is not required for the phosphorylation of Cofilin1. Molecular docking analysis shows that ABL1 interacts with Cofilin1 mainly through hydrogen bonds and ionic interaction between amino acid residues. Previously was reported that Cofilin1 and ABL1 also indirectly interact with each other via YWHAE (PMID: 34508625).

Functions: actin binding; cell migration; protein tyrosine kinase binding
Disease: ABL1 and Cofilin1 are involved in T-cell acute lymphoblastic leukemia (T-ALL) (PMID: 34508625).
Drugs: The ABL1-specific inhibitor Nilotinib significantly reduced the leukemia cell migration of Jurkat and L1210 cells induced by CXCL12 in vitro and infiltration into spleen in vivo, indicating the possible application of Nilotinib in T-ALL treatment. The binding of ABL1 with Cofilin1 neither affects the activation of ABL1 by Src-family kinases nor prevents the binding of ABL1 inhibitor Nilotinib (PMID: 34508625).
Cell line: Jurkat cells, L1210 cells
Purification: coimmunoprecipitation; western blot; Identification by mass spectrometry
Reference: PMID 34508625

Subunits (2):
- ABL1 (ABL proto-oncogene 1, non-receptor tyrosine kinase): Tyrosine-protein kinase ABL1
- CFL1 (cofilin 1): Cofilin-1
